EC 2.7.11.24: mitogen-activated protein kinase (BRENDA) (part 1 of 24)
BRENDA pathways: oxidative phosphorylation
KEGG pathways: Biosynthesis of secondary metabolites; Purine metabolism
MetaCyc pathways: ATP biosynthesis

Protein:
- eukaryota, Mammalia, Homo sapiens, Mus musculus, Saccharomyces cerevisiae, Rattus norvegicus, Xenopus laevis, Arabidopsis thaliana, Danio rerio, vertebrata, Mesocricetus auratus, Gallus gallus, Canis lupus familiaris, Oryctolagus cuniculus, Sus scrofa, Medicago sativa, synthetic construct, Populus trichocarpa, Lymnaea stagnalis, Cucumis sativus, Xenopus sp., Solanum peruvianum, Bos taurus, Zea mays, Solanum lycopersicum [Hunter 1995, Kemp 1994, Johnson 1996, Kemp 1991, Adams Joseph 2003, Adams 2001, Bain 2003, Ratner 2001, Werry 2005, Zhu 2000, Szafranska 2005a, Royo 2004, Matsuura 2005, Tudan 2004, Hsu 2004, Pelaia 2003, Sater 2003, Andreasson 2005, Lee 2005, Brancho 2003, Torii 2004, Sigoillot 2005, Shimo 2005, Edmunds 2004, Ravingerova 2003]
- further papers [Kong 2005, Jonak 2004, Fernandes 2007, Diskin 2007, Zaman 2006, Wilsbacher 2006, Nicole 2006, Zhao 2006, Zelck 2007, Westfall 2006, Champelovier 2007, Lewthwaite 2006, ter Haar 2007, Shoresh 2006, Tao 2007, Murphy 2006, Hynes 2008, Montalban 2008, Lee 2008a, Lee 2008b, Zhang 2008, Binet 2008, Sato 2008, Hamel 2008, Chang 2009]
- further papers [Kawai 2009, Pocivavsek 2009, Li 2010, Beck 2009, Yanti 2009, Humphries 2009, De 2009a, De 2010, Hyun 2010, Soegaard-Madsen 2010, Daouti 2009, Lin 2009, Chung 2009, Beretta 2009, Zhou 2009, Montalban 2010, Yao 2009, Kamenecka 2009, Karcher 2009, De 2009b, Lizarraga-Mollinedo 2010, Ohba 2009, Hope 2009, Onali 2010, da Costa 2010]
- further papers [Chai 2009, Ding 2009, Vikram 2010, Quetglas 2010, Blaha 2010, Faugaret 2009, Koeberle 2015, Ma 2014, Naidu 2016, Qin 2018, Ding 2018]
- C3H/HeN mice; Mus musculus, Mus musculus C3H/HEN [Hedrick 2006]
- Sprague Dawley rat; Rattus norvegicus [Stamboulian 2010]
- Sprague-Dawley rat; Rattus norvegicus [Fahrenholz 2009, Chang 2010]
- cultivar Micro-Tom; Solanum lycopersicum [Chen 2018]
- dwarf Cavendish, genome AAA, var. Robusta, Harichhal; Musa acuminata [Asif 2014]
- encodes 6 MAPK orthologues; Saccharomyces cerevisiae [Schwartz 2004]
- for docking studies the X-ray structure of murine p38alpha is used; Mus musculus [Koch 2010]
- four p38 isoforms alpha-delta; Homo sapiens [Uddin 2004]
- isolate H95; Echinococcus multilocularis [Spiliotis 2006]
- isozyme alpha of p38 MAP kinase; Mus musculus [Bukhtiyarova 2004]
- isozyme p38alpha MAPK; Homo sapiens [Miller 2005]
- isozymes p38alpha and p38beta; Homo sapiens [Hofmann 2004]
- male C3H/HeN mice; Mus musculus [Otsuka 2005]
- male Sprague-Dawley rat; Rattus norvegicus [Chen 2010]
- male sprague-dawley rats; Rattus norvegicus [Samuvel 2005]
- male wistar rat; Rattus norvegicus [Hanajiri 2009]
- p38 MAPK isozyme alpha; Mus musculus [Szafranska 2005b]
- strain 8/1; Fusarium graminearum, Fusarium graminearum 08. Jan [Jenczmionka 2005]
- strains 13-16-R1 and M-line; Biomphalaria glabrata [Zelck 2007]
- A0A2S1ZWV2 (Akoya pearl oyster); Pinctada fucata [Zhang 2018]
- bsk (P92208); Drosophila melanogaster [Ramet 2002, Zeitlinger 1999, Riesgo-Escovar 1997, Sluss 1996, Riesgo-Escovar 1996]
- cdc7 (P41892); Schizosaccharomyces pombe [Wood 2002]
- CEK1 (C4YGK0); Candida albicans [Whiteway 1992]
- erkA (P42525); Dictyostelium discoideum [Gaskins 1994]
- FUS3 (P16892); Saccharomyces cerevisiae [Van Dyck 1992, Fujimura 1992, Elion 1990, Bashor 2008]
- HOG1 (M2SJ60) (i.e. Cochliobolus sativus; HOG1 (M2SJ60): Hog1; i.e. Cochliobolus sativus); Bipolaris sorokiniana, Bipolaris sorokiniana ND90Pr [Leng 2015]
- HOG1 (P32485); Saccharomyces cerevisiae [Verhasselt 1997, Brewster 1993]
- HOG1 (Q92207); Candida albicans [San Jose 1996]
- jnk-1 (Q8WQG9); Caenorhabditis elegans [Byrd 2001, Kawasaki 1999]
- jnk-1 (Q8WQG9) (jnk-1 (Q8WQG9): several strains); Caenorhabditis elegans [Wolf 2007]
- kgb-2 (H2KZI0), kgb-1 (O44408), pmk-3 (O44514), pmk-1 (Q17446), pmk-2 (Q8MXI4), jnk-1 (Q8WQG9); Caenorhabditis elegans [Andrusiak 2016]
- KSS1 (P14681); Saccharomyces cerevisiae [Rieger 1997, Courchesne 1989]
- KSS1 (P14681), FUS3 (P16892); Saccharomyces cerevisiae [Gartner 1992]
- KSS1 (P14681), HOG1 (P32485) (KSS1 (P14681): Kss1; HOG1 (P32485): Hog1); Saccharomyces cerevisiae [Hao 2008]

References:
[Hunter 1995] Hunter, T. Protein kinases and phosphatases: the yin and yang of protein phosphorylation and signaling (1995), Cell, 80, 225-236.
[Kemp 1994] Kemp, B.E.; Parker, M.W.; Hu, S.; Tiganis, T.; House, C. Substrate and pseudosubstrate interactions with protein kinases: determinants of specificity (1994), Trends Biochem. Sci., 19, 440-444.
[Johnson 1996] Johnson, L.N.; Noble, M.E.M.; Owen, D.J. Active and inactive protein kinases: structural basis for regulation (1996), Cell, 85, 149-158.
[Kemp 1991] Kemp, B.E.; Pearson, R.B.; House, M. Pseudosubstrate-based peptide inhibitors (1991), Methods Enzymol., 201, 287-304.
[Adams Joseph 2003] Adams Joseph, A. Activation loop phosphorylation and catalysis in protein kinases: is there functional evidence for the autoinhibitor model? (2003), Biochemistry, 42, 601-607.
[Adams 2001] Adams, J.A. Kinetic and catalytic mechanisms of protein kinases (2001), Chem. Rev., 101, 2271-2290.
[Wood 2002] Wood, V.; Gwilliam, R.; Rajandream, M.A.; Lyne, M.; Lyne, R.; et al. The genome sequence of Schizosaccharomyces pombe (2002), Nature, 415, 871-880.
[Rieger 1997] Rieger, M.; Bruckner, M.; Schafer, M.; Muller-Auer, S. Sequence analysis of 203 kilobases from Saccharomyces cerevisiae chromosome VII (1997), Yeast, 13, 1077-1090.
[Gartner 1992] Gartner, A.; Nasmyth, K.; Ammerer, G. Signal transduction in Saccharomyces cerevisiae requires tyrosine and threonine phosphorylation of FUS3 and KSS1 (1992), Genes Dev., 6, 1280-1292.
[Courchesne 1989] Courchesne, W.E.; Kunisawa, R.; Thorner, J. A putative protein kinase overcomes pheromone-induced arrest of cell cycling in S. cerevisiae (1989), Cell, 58, 1107-1119.
[Van Dyck 1992] Van Dyck, L.; Purnelle, B.; Skala, J.; Goffeau, A. An 11.4 kb DNA segment on the left arm of yeast chromosome II carries the carboxypeptidase Y sorting gene PEP1, as well as ACH1, FUS3 and a putative ARS (1992), Yeast, 8, 769-776.
[Fujimura 1992] Fujimura, H.A. The DAC2/FUS3 protein kinase is not essential for transcriptional activation of the mating pheromone response pathway in Saccharomyces cerevisiae (1992), Mol. Gen. Genet., 235, 450-452.
[Elion 1990] Elion, E.A.; Grisafi, P.L.; Fink, G.R. FUS3 encodes a cdc2+/CDC28-related kinase required for the transition from mitosis into conjugation (1990), Cell, 60, 649-664.
[Whiteway 1992] Whiteway, M.; Dignard, D.; Thomas, D.Y. Dominant negative selection of heterologous genes: isolation of Candida albicans genes that interfere with Saccharomyces cerevisiae mating factor-induced cell cycle arrest (1992), Proc. Natl. Acad. Sci. USA, 89, 9410-9414.
[Verhasselt 1997] Verhasselt, P.; Volckaert, G. Sequence analysis of a 37.6 kbp cosmid clone from the right arm of Saccharomyces cerevisiae chromosome XII, carrying YAP3, HOG1, SNR6, tRNA-Arg3 and 23 new open reading frames, among which several homologies to proteins involved in cell division control and to mammalian growth factors and other animal proteins are found (1997), Yeast, 13, 241-250.
[Brewster 1993] Brewster, J.L.; de Valoir, T.; Dwyer, N.D.; Winter, E.; Gustin, M.C. An osmosensing signal transduction pathway in yeast (1993), Science, 259, 1760-1763.
[Gaskins 1994] Gaskins, C.; Maeda, M.; Firtel, R.A. Identification and functional analysis of a developmentally regulated extracellular signal-regulated kinase gene in Dictyostelium discoideum (1994), Mol. Cell. Biol., 14, 6996-7012.
[Ramet 2002] Ramet, M.; Lanot, R.; Zachary, D.; Manfruelli, P. JNK signaling pathway is required for efficient wound healing in Drosophila (2002), Dev. Biol., 241, 145-156.
[Zeitlinger 1999] Zeitlinger, J.; Bohmann, D. Thorax closure in Drosophila: involvement of Fos and the JNK pathway (1999), Development, 126, 3947-3956.
[Riesgo-Escovar 1997] Riesgo-Escovar, J.R.; Hafen, E. Drosophila Jun kinase regulates expression of decapentaplegic via the ETS-domain protein Aop and the AP-1 transcription factor DJun during dorsal closure (1997), Genes Dev., 11, 1717-1727.
[Sluss 1996] Sluss, H.K.; Han, Z.; Barrett, T.; Davis, R.J.; Ip, Y.T. A JNK signal transduction pathway that mediates morphogenesis and an immune response in Drosophila (1996), Genes Dev., 10, 2745-2758.
[Riesgo-Escovar 1996] Riesgo-Escovar, J.R.; Jenni, M.; Fritz, A.; Hafen, E. The Drosophila Jun-N-terminal kinase is required for cell morphogenesis but not for DJun-dependent cell fate specification in the eye (1996), Genes Dev., 10, 2759-2768.
[Byrd 2001] Byrd, D.T.; Kawasaki, M.; Walcoff, M.; Hisamoto, N.; Matsumoto, K.; Jin, Y. UNC-16, a JNK-signaling scaffold protein, regulates vesicle transport in C. elegans (2001), Neuron, 32, 787-800.
[Kawasaki 1999] Kawasaki, M.; Hisamoto, N.; Iino, Y.; Yamamoto, M.; Ninomiya-Tsuji, J.; Matsumoto, K. A Caenorhabditis elegans JNK signal transduction pathway regulates coordinated movement via type-D GABAergic motor neurons (1999), EMBO J., 18, 3604-3615.
[San Jose 1996] San Jose, C.; Monge, R.A.; Perez-Diaz, R.; Pla, J.; Nombela, C. The mitogen-activated protein kinase homolog HOG1 gene controls glycerol accumulation in the pathogenic fungus Candida albicans (1996), J. Bacteriol., 178, 5850-5852.
[Bain 2003] Bain, J.; McLauchlan, H.; Elliott, M.; Cohen, P. The specificities of protein kinase inhibitors: an update (2003), Biochem. J., 371, 199-204.
[Ratner 2001] Ratner, A.J.; Bryan, R.; Weber, A.; Nguyen, S.; Barnes, D.; Pitt, A.; Gelber, S.; Cheung, A.; Prince, A. Cystic fibrosis pathogens activate Ca2+-dependent mitogen-activated protein kinases signaling pathways in airway epithelial cells (2001), J. Biol. Chem., 276, 19267-19275.
[Werry 2005] Werry, T.D.; Gregory, K.J.; Sexton, P.M.; Christopoulos, A. Characterization of serotonin 5-HT2C receptor signaling to extracellular signal-regulated kinases 1 and 2 (2005), J. Neurochem., 93, 1603-1615.
[Zhu 2000] Zhu, H.; Klemic, J.F.; Chang, S.; Bertone, P.; Casamayor, A.; Klemic, K.G.; Smith, D.; Gerstein, M.; Reed, M.A.; Snyder, M. Analysis of yeast protein kinases using protein chips (2000), Nat. Genet., 26, 283-289.
[Szafranska 2005a] Szafranska, A.E.; Luo, X.; Dalby, K.N. Following in vitro activation of mitogen-activated protein kinases by mass spectrometry and tryptic peptide analysis: purifying fully activated p38 mitogen-activated protein kinase alpha (2005), Anal. Biochem., 336, 1-10.
[Schwartz 2004] Schwartz, M.A.; Madhani, H.D. Principles of MAP kinase signaling specificity in Saccharomyces cerevisiae (2004), Annu. Rev. Genet., 38, 725-748.
[Royo 2004] Royo, M.; Daubner, S.C.; Fitzpatrick, P.F. Specificity of the MAP kinase ERK2 for phosphorylation of tyrosine hydroxylase (2004), Arch. Biochem. Biophys., 423, 247-252.
[Hofmann 2004] Hofmann, M.; Zaper, J.; Bernd, A.; Bereiter-Hahn, J.; Kaufmann, R.; Kippenberger, S. Mechanical pressure-induced phosphorylation of p38 mitogen-activated protein kinase in epithelial cells via Src and protein kinase C (2004), Biochem. Biophys. Res. Commun., 316, 673-679.
[Matsuura 2005] Matsuura, I.; Wang, G.; He, D.; Liu, F. Identification and characterization of ERK MAP kinase phosphorylation sites in Smad3 (2005), Biochemistry, 44, 12546-12553.
[Otsuka 2005] Otsuka, M.; Goto, K.; Tsuchiya, S.; Aramaki, Y. Phosphatidylserine-specific receptor contributes to TGF-beta production in macrophages through a MAP kinase, ERK (2005), Biol. Pharm. Bull., 28, 1707-1710.
[Tudan 2004] Tudan, C.; Jackson, J.K.; Higo, T.T.; Hampong, M.; Pelech, S.L.; Burt, H.M. Calcium pyrophosphate dihydrate crystal associated induction of neutrophil activation and repression of TNF-alpha-induced apoptosis is mediated by the p38 MAP kinase (2004), Cell. Signal., 16, 211-221.
[Hsu 2004] Hsu, C.Y.; Bristow, R.; Cha, M.S.; Wang, B.G.; Ho, C.L.; Kurman, R.J.; Wang, T.L.; Shih Ie, M. Characterization of active mitogen-activated protein kinase in ovarian serous carcinomas (2004), Clin. Cancer Res., 10, 6432-6436.
[Jenczmionka 2005] Jenczmionka, N.J.; Schafer, W. The Gpmk1 MAP kinase of Fusarium graminearum regulates the induction of specific secreted enzymes (2005), Curr. Genet., 47, 29-36.
[Pelaia 2003] Pelaia, G.; Cuda, G.; Vatrella, A.; Fratto, D.; Tagliaferri, P.; Maselli, R.; Costanzo, F.S.; Marsico, S.A. Mitogen-activated protein kinases: new molecular targets for pharmacological treatment of inflammatory lung diseases (2003), Curr. Med. Chem., 2, 131-141.
[Sater 2003] Sater, A.K.; El-Hodiri, H.M.; Goswami, M.; Alexander, T.B.; Al-Sheikh, O.; Etkin, L.D.; Akif Uzman, J. Evidence for antagonism of BMP-4 signals by MAP kinase during Xenopus axis determination and neural specification (2003), Differentiation, 71, 434-444.
[Andreasson 2005] Andreasson, E.; Jenkins, T.; Brodersen, P.; Thorgrimsen, S.; Petersen, N.H.; Zhu, S.; Qiu, J.L.; Micheelsen, P.; Rocher, A.; Petersen, M.; Newman, M.A.; Bjorn Nielsen, H.; Hirt, H.; Somssich, I.; Mattsson, O.; Mundy, J. The MAP kinase substrate MKS1 is a regulator of plant defense responses (2005), EMBO J., 24, 2579-2589.
[Szafranska 2005b] Szafranska, A.E.; Dalby, K.N. Kinetic mechanism for p38 MAP kinase alpha. A partial rapid-equilibrium random-order ternary-complex mechanism for the phosphorylation of a protein substrate (2005), FEBS J., 272, 4631-4645.
[Lee 2005] Lee, J.Y.; Yu, B.P.; Chung, H.Y. Activation mechanisms of endothelial NF-kappaB, IKK, and MAP kinase by tert-butyl hydroperoxide (2005), Free Radic. Res., 39, 399-409.
[Brancho 2003] Brancho, D.; Tanaka, N.; Jaeschke, A.; Ventura, J.J.; Kelkar, N.; Tanaka, Y.; Kyuuma, M.; Takeshita, T.; Flavell, R.A.; Davis, R.J. Mechanism of p38 MAP kinase activation in vivo (2003), Genes Dev., 17, 1969-1978.
[Torii 2004] Torii, S.; Nakayama, K.; Yamamoto, T.; Nishida, E. Regulatory mechanisms and function of ERK MAP kinases (2004), J. Biochem., 136, 557-561.
[Sigoillot 2005] Sigoillot, F.D.; Kotsis, D.H.; Serre, V.; Sigoillot, S.M.; Evans, D.R.; Guy, H.I. Nuclear localization and mitogen-activated protein kinase phosphorylation of the multifunctional protein CAD (2005), J. Biol. Chem., 280, 25611-25620.
[Shimo 2005] Shimo, T.; Koyama, E.; Sugito, H.; Wu, C.; Shimo, S.; Pacifici, M. Retinoid signaling regulates CTGF expression in hypertrophic chondrocytes with differential involvement of MAP kinases (2005), J. Bone Miner. Res., 20, 867-877.
[Edmunds 2004] Edmunds, J.W.; Mahadevan, L.C. MAP kinases as structural adaptors and enzymatic activators in transcription complexes (2004), J. Cell Sci., 117, 3715-3723.
[Samuvel 2005] Samuvel, D.J.; Jayanthi, L.D.; Bhat, N.R.; Ramamoorthy, S. A role for p38 mitogen-activated protein kinase in the regulation of the serotonin transporter: evidence for distinct cellular mechanisms involved in transporter surface expression (2005), J. Neurosci., 25, 29-41.
[Ravingerova 2003] Ravingerova, T.; Barancik, M.; Strniskova, M. Mitogen-activated protein kinases: a new therapeutic target in cardiac pathology (2003), Mol. Cell. Biochem., 247, 127-138.
[Kong 2005] Kong, J.Y.; Klassen, S.S.; Rabkin, S.W. Ceramide activates a mitochondrial p38 mitogen-activated protein kinase: a potential mechanism for loss of mitochondrial transmembrane potential and apoptosis (2005), Mol. Cell. Biochem., 278, 39-51.
[Miller 2005] Miller, A.L.; Webb, M.S.; Copik, A.J.; Wang, Y.; Johnson, B.H.; Kumar, R.; Thompson, E.B. p38 Mitogen-activated protein kinase (MAPK) is a key mediator in glucocorticoid-induced apoptosis of lymphoid cells: correlation between p38 MAPK activation and site-specific phosphorylation of the human glucocorticoid receptor at serine 211 (2005), Mol. Endocrinol., 19, 1569-1583.
[Jonak 2004] Jonak, C.; Nakagami, H.; Hirt, H. Heavy metal stress. Activation of distinct mitogen-activated protein kinase pathways by copper and cadmium (2004), Plant Physiol., 136, 3276-3283.
[Uddin 2004] Uddin, S.; Ah-Kang, J.; Ulaszek, J.; Mahmud, D.; Wickrema, A. Differentiation stage-specific activation of p38 mitogen-activated protein kinase isoforms in primary human erythroid cells (2004), Proc. Natl. Acad. Sci. USA, 101, 147-152.
[Bukhtiyarova 2004] Bukhtiyarova, M.; Northrop, K.; Chai, X.; Casper, D.; Karpusas, M.; Springman, E. Improved expression, purification, and crystallization of p38alpha MAP kinase (2004), Protein Expr. Purif., 37, 154-161.
[Fernandes 2007] Fernandes, N.; Bailey, D.E.; Vanvranken, D.L.; Allbritton, N.L. Use of docking peptides to design modular substrates with high efficiency for mitogen-activated protein kinase extracellular signal-regulated kinase (2007), ACS Chem. Biol., 2, 665-673.
[Diskin 2007] Diskin, R.; Engelberg, D.; Livnah, O. High-resolution diffracting crystals of intrinsically active p38alpha MAP kinase: a case study for low-throughput approaches (2007), Acta Crystallogr. Sect. D, 63, 260-265.
[Zaman 2006] Zaman, G.J.; van der Lee, M.M.; Kok, J.J.; Nelissen, R.L.; Loomans, E.E. Enzyme fragment complementation binding assay for p38alpha mitogen-activated protein kinase to study the binding kinetics of enzyme inhibitors (2006), Assay Drug Dev. Technol., 4, 411-420.
[Wilsbacher 2006] Wilsbacher, J.L.; Juang, Y.C.; Khokhlatchev, A.V.; Gallagher, E.; Binns, D.; Goldsmith, E.J.; Cobb, M.H. Characterization of mitogen-activated protein kinase (MAPK) dimers (2006), Biochemistry, 45, 13175-13182.
[Nicole 2006] Nicole, M.C.; Hamel, L.P.; Morency, M.J.; Beaudoin, N.; Ellis, B.E.; Seguin, A. MAP-ping genomic organization and organ-specific expression profiles of poplar MAP kinases and MAP kinase kinases (2006), BMC Genet., 7, 223.
[Zhao 2006] Zhao, Y.; Chen, R.H. Mps1 phosphorylation by MAP kinase is required for kinetochore localization of spindle-checkpoint proteins (2006), Curr. Biol., 16, 1764-1769.
[Zelck 2007] Zelck, U.E.; Gege, B.E.; Schmid, S. Specific inhibitors of mitogen-activated protein kinase and PI3-K pathways impair immune responses by hemocytes of trematode intermediate host snails (2007), Dev. Comp. Immunol., 31, 321-331.
[Westfall 2006] Westfall, P.J.; Thorner, J. Analysis of mitogen-activated protein kinase signaling specificity in response to hyperosmotic stress: use of an analog-sensitive HOG1 allele (2006), Eukaryot. Cell, 5, 1215-1228.
[Champelovier 2007] Champelovier, P.; El Atifi, M.; Pautre, V.; Rostaing, B.; Berger, F.; Seigneurin, D. Specific inhibition of basal mitogen-activated protein kinases and phosphatidylinositol 3 kinase activities in leukemia cells: a possible therapeutic role for the kinase inhibitors (2007), Exp. Hematol., 36, 28-36.
[Hedrick 2006] Hedrick, M.N.; Olson, C.M.; Conze, D.B.; Bates, T.C.; Rincon, M.; Anguita, J. Control of Borrelia burgdorferi-specific CD4+-T-cell effector function by interleukin-12- and T-cell receptor-induced p38 mitogen-activated protein kinase activity (2006), Infect. Immun., 74, 5713-5717.
[Spiliotis 2006] Spiliotis, M.; Konrad, C.; Gelmedin, V.; Tappe, D.; Brueckner, S.; Moesch, H.U.; Brehm, K. Characterisation of EmMPK1, an ERK-like MAP kinase from Echinococcus multilocularis which is activated in response to human epidermal growth factor (2006), Int. J. Parasitol., 36, 1097-1112.
[Lewthwaite 2006] Lewthwaite, J.C.; Bastow, E.R.; Lamb, K.J.; Blenis, J.; Wheeler-Jones, C.P.; Pitsillides, A.A. A specific mechanomodulatory role for p38 MAPK in embryonic joint articular surface cell MEK-ERK pathway regulation (2006), J. Biol. Chem., 281, 11011-11018.
[ter Haar 2007] ter Haar, E.; Prabhakar, P.; Prabakhar, P.; Liu, X.; Lepre, C. Crystal structure of the p38 alpha-MAPKAP kinase 2 heterodimer (2007), J. Biol. Chem., 282, 9733-9739.
[Wolf 2007] Wolf, M.; Nunes, F.; Henkel, A.; Heinick, A.; Paul, R.J. The MAP kinase JNK-1 of Caenorhabditis elegans: Location, activation, and influences over temperature-dependent insulin-like signaling, stress responses, and fitness (2007), J. Cell. Physiol., 214, 721-729.
[Shoresh 2006] Shoresh, M.; Gal-On, A.; Leibman, D.; Chet, I. Characterization of a mitogen-activated protein kinase gene from cucumber required for trichoderma-conferred plant resistance (2006), Plant Physiol., 142, 1169-1179.
[Tao 2007] Tao, X.; Tong, L. Crystal structure of the MAP kinase binding domain and the catalytic domain of human MKP5 (2007), Protein Sci., 16, 880-886.
[Murphy 2006] Murphy, L.O.; Blenis, J. MAPK signal specificity: the right place at the right time (2006), Trends Biochem. Sci., 31, 268-275.
[Hynes 2008] Hynes, J.; Wu, H.; Pitt, S.; Shen, D.R.; Zhang, R.; Schieven, G.L.; Gillooly, K.M.; Shuster, D.J.; Taylor, T.L.; Yang, X.; McIntyre, K.W.; McKinnon, M.; Zhang, H.; Marathe, P.H.; Doweyko, A.M.; Kish, K.; Kiefer, S.E.; Sack, J.S.; Newitt, J.A.; Barrish, J.C.; Dodd, J.; Leftheris, K. The discovery of (R)-2-(sec-butylamino)-N-(2-methyl-5-(methylcarbamoyl)phenyl) thiazole-5-carboxamide (BMS-640994)-A potent and efficacious p38alpha MAP kinase inhibitor (2008), Bioorg. Med. Chem. Lett., 18, 1762-1767.
[Montalban 2008] Montalban, A.G.; Boman, E.; Chang, C.D.; Ceide, S.C.; Dahl, R.; Dalesandro, D.; Delaet, N.G.; Erb, E.; Gibbs, A.; Kahl, J.; Kessler, L.; Lundstroem, J.; Miller, S.; Nakanishi, H.; Roberts, E.; Saiah, E.; Sullivan, R.; Wang, Z.; Larson, C.J. Reverse alpha-ketoamide-based p38 MAP kinase inhibitors (2008), Bioorg. Med. Chem. Lett., 18, 5456-5459.
[Lee 2008a] Lee, P.Y.; Tsai, P.S.; Huang, Y.H.; Huang, C.J. Inhibition of toll-like receptor-4, nuclear factor-kappaB and mitogen-activated protein kinase by lignocaine may involve voltage-sensitive sodium channels (2008), Clin. Exp. Pharmacol. Physiol., 35, 1052-1058.
[Lee 2008b] Lee, S.J.; Park, S.S.; Lee, U.S.; Kim, W.J.; Moon, S.K. Signaling pathway for TNF-alpha-induced MMP-9 expression: Mediation through p38 MAP kinase, and inhibition by anti-cancer molecule magnolol in human urinary bladder cancer 5637 cells (2008), Int. Immunopharmacol., 8, 1821-1826.
[Zhang 2008] Zhang, Y.Y.; Mei, Z.Q.; Wu, J.W.; Wang, Z.X. Enzymatic activity and substrate specificity of mitogen-activated protein kinase p38alpha in different phosphorylation states (2008), J. Biol. Chem., 283, 26591-26601.
[Hao 2008] Hao, N.; Zeng, Y.; Elston, T.C.; Dohlman, H.G. Control of MAP kinase specificity by feedback phosphorylation of a shared adaptor protein Ste50 (2008), J. Biol. Chem., 283, 33798-33802.
[Binet 2008] Binet, F.; Girard, D. Novel human neutrophil agonistic properties of arsenic trioxide: involvement of p38 mitogen-activated protein kinase and/or c-jun NH2-terminal MAPK but not extracellular signal-regulated kinases-1/2 (2008), J. Leukoc. Biol., 84, 1613-1622.
[Sato 2008] Sato, K.; Hamanoue, M.; Takamatsu, K. Inhibitors of p38 mitogen-activated protein kinase enhance proliferation of mouse neural stem cells (2008), J. Neurosci. Res., 86, 2179-2189.
[Bashor 2008] Bashor, C.J.; Helman, N.C.; Yan, S.; Lim, W.A. Using engineered scaffold interactions to reshape MAP kinase pathway signaling dynamics (2008), Science, 319, 1539-1543.
[Hamel 2008] Hamel, M.G.; Ajmo, J.M.; Leonardo, C.C.; Zuo, F.; Sandy, J.D.; Gottschall, P.E. Multimodal signaling by the ADAMTSs (a disintegrin and metalloproteinase with thrombospondin motifs) promotes neurite extension (2008), Exp. Neurol., 210, 428-440.
[Chang 2009] Chang, C.H.; Yu, F.Y.; Wang, L.T.; Lin, Y.S.; Liu, B.H. Activation of ERK and JNK signaling pathways by mycotoxin citrinin in human cells (2009), Toxicol. Appl. Pharmacol., 237, 281-287.
[Chen 2010] Chen, B.; Ma, Y.; Meng, R.; Xiong, Z.; Zhang, C.; Chen, G.; Zhang, A.; Dong, Y. MG132, a proteasome inhibitor, attenuates pressure-overload-induced cardiac hypertrophy in rats by modulation of mitogen-activated protein kinase signals (2010), Acta Biochim. Biophys. Sin. (Shanghai), 42, 253-258.
[Kawai 2009] Kawai, K.; Saito, A.; Sudo, T.; Osada, H. A p38 mitogen-activated protein kinase inhibitor screening method using growth recovery of Escherichia coli as an index (2009), Anal. Biochem., 388, 128-133.
[Pocivavsek 2009] Pocivavsek, A.; Rebeck, G.W. Inhibition of c-Jun N-terminal kinase increases apoE expression in vitro and in vivo (2009), Biochem. Biophys. Res. Commun., 387, 516-520.
[Li 2010] Li, F.; Ruan, H.; Fan, C.; Zeng, B.; Wang, C.; Wang, X. Efficient inhibition of the formation of joint adhesions by ERK2 small interfering RNAs (2010), Biochem. Biophys. Res. Commun., 391, 795-799.
[Beck 2009] Beck, I.M.; Berghe, W.V.; Gerlo, S.; Bougarne, N.; Vermeulen, L.; De Bosscher, K.; Haegeman, G. Glucocorticoids and mitogen- and stress-activated protein kinase 1 inhibitors: possible partners in the combat against inflammation (2009), Biochem. Pharmacol., 77, 1194-1205.
[Yanti 2009] Yanti, H.K.; Lee, M.; Kim, D.; Hwang, J.K. Inhibitory effect of panduratin A on c-Jun N-terminal kinase and activator protein-1 signaling involved in Porphyromonas gingivalis supernatant-stimulated matrix metalloproteinase-9 expression in human oral epidermoid cells (2009), Biol. Pharm. Bull., 32, 1770-1775.
[Humphries 2009] Humphries, P.S.; Lafontaine, J.A.; Agree, C.S.; Alexander, D.; Chen, P.; Do, Q.Q.; Li, L.Y.; Lunney, E.A.; Rajapakse, R.J.; Siegel, K.; Timofeevski, S.L.; Wang, T.; Wilhite, D.M. Synthesis and SAR of 4-substituted-2-aminopyrimidines as novel c-Jun N-terminal kinase (JNK) inhibitors (2009), Bioorg. Med. Chem. Lett., 19, 2099-2102.
[De 2009a] De, S.K.; Chen, L.H.; Stebbins, J.L.; Machleidt, T.; Riel-Mehan, M.; Dahl, R.; Chen, V.; Yuan, H.; Barile, E.; Emdadi, A.; Murphy, R.; Pellecchia, M. Discovery of 2-(5-nitrothiazol-2-ylthio)benzo[d]thiazoles as novel c-Jun N-terminal kinase inhibitors (2009), Bioorg. Med. Chem., 17, 2712-2717.
[De 2010] De, S.K.; Chen, V.; Stebbins, J.L.; Chen, L.H.; Cellitti, J.F.; Machleidt, T.; Barile, E.; Riel-Mehan, M.; Dahl, R.; Yang, L.; Emdadi, A.; Murphy, R.; Pellecchia, M. Synthesis and optimization of thiadiazole derivatives as a novel class of substrate competitive c-Jun N-terminal kinase inhibitors (2010), Bioorg. Med. Chem., 18, 590-596.
[Hyun 2010] Hyun, T.K.; Havlicek, L.; Strnad, M.; Roitsch, T. Trisubstituted purines are useful tools for developing potent plant mitogen-activated protein kinase inhibitors (2010), Biosci. Biotechnol. Biochem., 74, 553-557.
[Soegaard-Madsen 2010] Soegaard-Madsen, L.; Johansen, C.; Iversen, L.; Kragballe, K. Adalimumab therapy rapidly inhibits p38 mitogen-activated protein kinase activity in lesional psoriatic skin preceding clinical improvement (2010), Br. J. Dermatol., 162, 1216-1223.
[Daouti 2009] Daouti, S.; Wang, H.; Li, W.H.; Higgins, B.; Kolinsky, K.; Packman, K.; Specian, A.; Kong, N.; Huby, N.; Wen, Y.; Xiang, Q.; Podlaski, F.J.; He, Y.; Fotouhi, N.; Heimbrook, D.; Niu, H. Characterization of a novel mitogen-activated protein kinase kinase 1/2 inhibitor with a unique mechanism of action for cancer therapy (2009), Cancer Res., 69, 1924-1932.
[Lin 2009] Lin, H.Y.; Shen, S.C.; Lin, C.W.; Wu, M.S.; Chen, Y.C. Cobalt protoporphyrin inhibition of lipopolysaccharide or lipoteichoic acid-induced nitric oxide production via blocking c-Jun N-terminal kinase activation and nitric oxide enzyme activity (2009), Chem. Biol. Interact., 180, 202-210.
[Chung 2009] Chung, E.J.; Brown, A.P.; Asano, H.; Mandler, M.; Burgan, W.E.; Carter, D.; Camphausen, K.; Citrin, D. In vitro and in vivo radiosensitization with AZD6244 (ARRY-142886), an inhibitor of mitogen-activated protein kinase/extracellular signal-regulated kinase 1/2 kinase (2009), Clin. Cancer Res., 15, 3050-3057.
[Beretta 2009] Beretta, F.; Bassani, S.; Binda, E.; Verpelli, C.; Bello, L.; Galli, R.; Passafaro, M. The GluR2 subunit inhibits proliferation by inactivating Src-MAPK signalling and induces apoptosis by means of caspase 3/6-dependent activation in glioma cells (2009), Eur. J. Neurosci., 30, 25-34.
[Zhou 2009] Zhou, C.H.; Wu, X.H.; Wu, Y.Q. Nobiletin, a dietary phytochemical, inhibits vascular smooth muscle cells proliferation via calcium-mediated c-Jun N-terminal kinases pathway (2009), Eur. J. Pharmacol., 615, 55-60.
[Fahrenholz 2009] Fahrenholz, M.; Real, R.; Kueken, A.; Saxena, A.; Orzechowski, H.D. Single low-dose administration of pharmacological inhibitor of mitogen-activated ERK kinase to the adventitia of the injured rat carotid artery suppresses neointima formation and inhibits nuclear ERK signaling (2009), Eur. J. Pharmacol., 617, 90-96.
[Montalban 2010] Montalban, A.G.; Boman, E.; Chang, C.D.; Ceide, S.C.; Dahl, R.; Dalesandro, D.; Delaet, N.G.; Erb, E.; Ernst, J.; Gibbs, A.; Kahl, J.; Kessler, L.; Lundstroem, J.; Miller, S.; Nakanishi, H.; Roberts, E.; Saiah, E.; Sullivan, R.; Wang, Z.; Larson, C.J. KR-003048, a potent, orally active inhibitor of p38 mitogen-activated protein kinase (2010), Eur. J. Pharmacol., 632, 93-102.
[Chang 2010] Chang, Y.; Wang, S.J. Hypericin, the active component of St. Johns wort, inhibits glutamate release in the rat cerebrocortical synaptosomes via a mitogen-activated protein kinase-dependent pathway (2010), Eur. J. Pharmacol., 634, 53-61.
[Yao 2009] Yao, K.; Cho, Y.Y.; Bode, A.M.; Vummenthala, A.; Park, J.G.; Liu, K.; Pang, Y.P.; Dong, Z. A selective small-molecule inhibitor of c-Jun N-terminal kinase 1 (2009), FEBS Lett., 583, 2208-2212.
[Kamenecka 2009] Kamenecka, T.; Habel, J.; Duckett, D.; Chen, W.; Ling, Y.Y.; Frackowiak, B.; Jiang, R.; Shin, Y.; Song, X.; LoGrasso, P. Structure-activity relationships and X-ray structures describing the selectivity of aminopyrazole inhibitors for c-Jun N-terminal kinase 3 (JNK3) over p38 (2009), J. Biol. Chem., 284, 12853-12861.
[Hanajiri 2009] Hanajiri, K.; Mitsui, H.; Maruyama, T.; Hashimoto, N.; Sata, M.; Omata, M. Echographic detection of diethylnitrosamine-induced liver tumors in rats and the effect of the intratumoral injection of an inhibitor of c-Jun N-terminal kinase (2009), J. Gastroenterol. Hepatol., 24, 866-871.
[Karcher 2009] Karcher, S.C.; Laufer, S.A. Aza-analogue dibenzepinone scaffolds as p38 mitogen-activated protein kinase inhibitors: design, synthesis, and biological data of inhibitors with improved physicochemical properties (2009), J. Med. Chem., 52, 1778-1782.
[De 2009b] De, S.K.; Stebbins, J.L.; Chen, L.H.; Riel-Mehan, M.; Machleidt, T.; Dahl, R.; Yuan, H.; Emdadi, A.; Barile, E.; Chen, V.; Murphy, R.; Pellecchia, M. Design, synthesis, and structure-activity relationship of substrate competitive, selective, and in vivo active triazole and thiadiazole inhibitors of the c-Jun N-terminal kinase (2009), J. Med. Chem., 52, 1943-1952.
[Koch 2010] Koch, P.; Jahns, H.; Schattel, V.; Goettert, M.; Laufer, S. Pyridinylquinoxalines and pyridinylpyridopyrazines as lead compounds for novel p38 alpha mitogen-activated protein kinase inhibitors (2010), J. Med. Chem., 53, 1128-1137.
[Lizarraga-Mollinedo 2010] Lizarraga-Mollinedo, E.; Fernandez-Millan, E.; de Miguel-Santos, L.; Martinez-Honduvilla, C.J.; Alvarez, C.; Escriva, F. Early undernutrition increases glycogen content and reduces the activated forms of GSK3, AMPK, p38 MAPK, and JNK in the cerebral cortex of suckling rats (2010), J. Neurochem., 112, 123-133.
[Ohba 2009] Ohba, S.; Hirose, Y.; Kawase, T.; Sano, H. Inhibition of c-Jun N-terminal kinase enhances temozolomide-induced cytotoxicity in human glioma cells (2009), J. Neurooncol., 95, 307-316.
[Stamboulian 2010] Stamboulian, S.; Choi, J.S.; Ahn, H.S.; Chang, Y.W.; Tyrrell, L.; Black, J.A.; Waxman, S.G.; Dib-Hajj, S.D. ERK1/2 mitogen-activated protein kinase phosphorylates sodium channel Na(v)1.7 and alters its gating properties (2010), J. Neurosci., 30, 1637-1647.
[Hope 2009] Hope, H.R.; Anderson, G.D.; Burnette, B.L.; Compton, R.P.; Devraj, R.V.; Hirsch, J.L.; Keith, R.H.; Li, X.; Mbalaviele, G.; Messing, D.M.; Saabye, M.J.; Schindler, J.F.; Selness, S.R.; Stillwell, L.I.; Webb, E.G.; Zhang, J.; Monahan, J.B. Anti-inflammatory properties of a novel N-phenyl pyridinone inhibitor of p38 mitogen-activated protein kinase: preclinical-to-clinical translation (2009), J. Pharmacol. Exp. Ther., 331, 882-895.
[Onali 2010] Onali, P.; Dedoni, S.; Olianas, M.C. Direct agonist activity of tricyclic antidepressants at distinct opioid receptor subtypes (2010), J. Pharmacol. Exp. Ther., 332, 255-265.
[da Costa 2010] da Costa, S.V.; Roela, R.A.; Junqueira, M.S.; Arantes, C.; Brentani, M.M. The role of p38 mitogen-activated protein kinase in serum-induced leukemia inhibitory factor secretion by bone marrow stromal cells from pediatric myelodysplastic syndromes (2010), Leuk. Res., 34, 507-512.
[Chai 2009] Chai, B.; Li, J.Y.; Zhang, W.; Wang, H.; Mulholland, M.W. Melanocortin-4 receptor activation inhibits c-Jun N-terminal kinase activity and promotes insulin signaling (2009), Peptides, 30, 1098-1104.
[Ding 2009] Ding, H.; Zhang, A.; Wang, J.; Lu, R.; Zhang, H.; Zhang, J.; Jiang, M. Identity of an ABA-activated 46 kDa mitogen-activated protein kinase from Zea mays leaves: partial purification, identification and characterization (2009), Planta, 230, 239-251.
[Vikram 2010] Vikram, A.; Jena, G.B.; Ramarao, P. Increased cell proliferation and contractility of prostate in insulin resistant rats: linking hyperinsulinemia with benign prostate hyperplasia (2010), Prostate, 70, 79-89.
[Quetglas 2010] Quetglas, M.D.; Adona, P.R.; de Bem, T.H.; Pires, P.R.; Leal, C.L. Effect of cyclin-dependent kinase (CDK) inhibition on expression, localization and activity of maturation promoting factor (MPF) and mitogen activated protein kinase (MAPK) in bovine oocytes (2010), Reprod. Domest. Anim., 45, 1074-1081.
[Blaha 2010] Blaha, L.; Babica, P.; Hilscherova, K.; Upham, B.L. Inhibition of gap-junctional intercellular communication and activation of mitogen-activated protein kinases by cyanobacterial extracts--indications of novel tumor-promoting cyanotoxins? (2010), Toxicon, 55, 126-134.
[Faugaret 2009] Faugaret, D.; Dauba, A.; Baron, C.; Velge-Roussel, F.; Lebranchu, Y. Mycophenolic acid inhibits p38 mitogen-activated protein kinase in human monocyte-derived dendritic cells stimulated by lipopolysaccharide (2009), Transplant. Proc., 41, 698-699.
[Koeberle 2015] Koeberle, A.; Pergola, C.; Shindou, H.; Koeberle, S.C.; Shimizu, T.; Laufer, S.A.; Werz, O. Role of p38 mitogen-activated protein kinase in linking stearoyl-CoA desaturase-1 activity with endoplasmic reticulum homeostasis (2015), FASEB J., 29, 2439-2449.
[Asif 2014] Asif, M.; Lakhwani, D.; Pathak, S.; Bhambhani, S.; Bag, S.; Trivedi, P. Genome-wide identification and expression analysis of the mitogen-activated protein kinase gene family from banana suggest involvement of specific members in different stages of fruit ripening (2014), Funct. Integr. Genomics, 14, 161-175.
[Ma 2014] Ma, B.; Wells, A. The mitogen-activated protein (MAP) kinases p38 and extracellular signal-regulated kinase (ERK) are involved in hepatocyte-mediated phenotypic switching in prostate cancer cells (2014), J. Biol. Chem., 289, 11153-11161.
[Andrusiak 2016] Andrusiak, M.G.; Jin, Y. Context specificity of stress-activated mitogen-activated protein (MAP) kinase signaling: the story as told by Caenorhabditis elegans (2016), J. Biol. Chem., 291, 7796-7804.
[Leng 2015] Leng, Y.; Zhong, S. The role of Mitogen-Activated Protein (MAP) kinase signaling components in the fungal development, stress response and virulence of the fungal cereal pathogen Bipolaris sorokiniana (2015), PLoS ONE, 10, e0128291.
[Zhang 2018] Zhang, H.; Ou, Z.; Xu, M.; Huang, X.; Liu, W.; Shi, Y.; He, M. Molecular cloning and characterization of a putative mitogen-activated protein kinase (Erk1/2) gene Involvement in mantle immunity of Pinctada fucata (2018), Fish Shellfish Immunol., 80, 63-70 .
[Naidu 2016] Naidu, S.; Sutherland, C.; Zhang, Y.; Risco, A.; de la Vega, L.; Caunt, C.; Hastie, C.; Lamont, D.; Torrente, L.; Chowdhry, S.; Benjamin, I.; Keyse, S.; Cuenda, A.; Dinkova-Kostovaa, A. Heat shock factor 1 is a substrate for p38 mitogen-activated protein kinases (2016), Mol. Cell. Biol., 36, 2403-2417 .
[Qin 2018] Qin, W.; Li, S.; Miao, Y.; Shi, Q.; Wang, Y.; Li, J.; Chen, Z.; Wang, J.; Ling, C. Triptolide induces mitochondrial apoptosis through modulating dual specificity phosphatase 1/mitogen-activated protein kinases cascade in osteosarcoma cells (2018), Neoplasma, 65, 21-33 .
[Chen 2018] Chen, L.; Yang, D.; Zhang, Y.; Wu, L.; Zhang, Y.; Ye, L.; Pan, C.; He, Y.; Huang, L.; Ruan, Y.L.; Lu, G. Evidence for a specific and critical role of mitogen-activated protein kinase 20 in uni-to-binucleate transition of microgametogenesis in tomato (2018), New Phytol., 219, 176-194 .
[Ding 2018] Ding, H.; He, J.; Wu, Y.; Wu, X.; Ge, C.; Wang, Y.; Zhong, S.; Peiter, E.; Liang, J.; Xu, W. The tomato mitogen-activated protein kinase SlMPK1 is as a negative regulator of the high-temperature stress response (2018), Plant Physiol., 177, 633-651 .